MNXR131712: aldehyde dehydrogenase (NADP(+))

Reaction: chloroacetate (MNXM1468) + 2 H(+) (MNXM1) + NADPH (MNXM738702) = chloroacetaldehyde (MNXM1816) + NADP(+) (MNXM5) + H2O (WATER)
Mass and charge balanced.
Compounds:
- chloroacetate (MNXM1468; chebi:23123), C2H2ClO2, charge -1, SMILES O=C([O-])CCl
- H(+) (MNXM1; mnx:PROTON), H, charge 1, SMILES [H+]
- NADPH (MNXM738702; chebi:57783), C21H26N7O17P3, charge -4, SMILES NC(=O)C1=CN([C@@H]2O[C@H](COP(=O)([O-])OP(=O)([O-])OC[C@H]3O[C@@H](N4C=NC5=C4N=CN=C5N)[C@H](OP(=O)([O-])[O-])[C@@H]3O)[C@@H](O)[C@H]2O)C=CC1
- chloroacetaldehyde (MNXM1816; chebi:27871), C2H3ClO, charge 0, SMILES O=CCCl
- NADP(+) (MNXM5; chebi:58349), C21H25N7O17P3, charge -3, SMILES NC(=O)C1=CC=C[N+]([C@@H]2O[C@H](COP(=O)([O-])OP(=O)([O-])OC[C@H]3O[C@@H](N4C=NC5=C4N=CN=C5N)[C@H](OP(=O)([O-])[O-])[C@@H]3O)[C@@H](O)[C@H]2O)=C1
- H2O (WATER; mnx:WATER), H2O, charge 0, SMILES [H]O[H]
EC numbers: 1.2.1.4 (aldehyde dehydrogenase (NADP(+)))

The same reaction in each source database:
- Rhea 62248: chloroacetaldehyde + NADP(+) + H2O = chloroacetate + NADPH + 2 H(+)
- SABIO-RK 13057: H2O + NADP+ + Chloroacetaldehyde = H+ + NADPH + Chloroacetic acid
